Organism: Sodalis glossinidius (strain morsitans)

Sub-pathway: L-isoleucine from 2-oxobutanoate
Step 2 of 4: Ketol-acid reductoisomerase (NADP(+)), gene ilvC (SG2391), UniProt Q2NQA9, EC 1.1.1.86
  (2R)-2,3-dihydroxy-3-methylbutanoate + NADP(+) = (2S)-2-acetolactate + NADPH + H(+) [RHEA:22068]
  (2R,3R)-2,3-dihydroxy-3-methylpentanoate + NADP(+) = (S)-2-ethyl-2-hydroxy-3-oxobutanoate + NADPH + H(+) [RHEA:13493]
  Cofactors: Mg(2+)
  Function: Involved in the biosynthesis of branched-chain amino acids (BCAA). Catalyzes an alkyl-migration followed by a ketol-acid reduction of (S)-2-acetolactate (S2AL) to yield (R)-2,3-dihydroxy-isovalerate. In the isomerase reaction, S2AL is rearranged via a Mg-dependent methyl migration to produce 3-hydroxy-3-methyl-2-ketobutyrate (HMKB). In the reductase reaction, this 2-ketoacid undergoes a metal-dependent reduction by NADPH to yield (R)-2,3-dihydroxy-isovalerate.
  Evidence for the pathway: by sequence model
Step 3 of 4: Dihydroxy-acid dehydratase, gene ilvD (SG2394), UniProt Q2NQA6, EC 4.2.1.9
  (2R)-2,3-dihydroxy-3-methylbutanoate => 3-methyl-2-oxobutanoate + H2O [RHEA:24809]
  (2R,3R)-2,3-dihydroxy-3-methylpentanoate => (S)-3-methyl-2-oxopentanoate + H2O [RHEA:27694]
  Cofactors: [2Fe-2S] cluster, Mg(2+)
  Function: Functions in the biosynthesis of branched-chain amino acids. Catalyzes the dehydration of (2R,3R)-2,3-dihydroxy-3-methylpentanoate (2,3-dihydroxy-3-methylvalerate) into 2-oxo-3-methylpentanoate (2-oxo-3-methylvalerate) and of (2R)-2,3-dihydroxy-3-methylbutanoate (2,3-dihydroxyisovalerate) into 2-oxo-3-methylbutanoate (2-oxoisovalerate), the penultimate precursor to L-isoleucine and L-valine, respectively.
  Evidence for the pathway: by sequence model

Pathway: L-isoleucine biosynthesis (amino-acid biosynthesis) in Sodalis glossinidius (strain morsitans).
